Caption: Polyamine biosynthetic pathway.
Paper: Relationship between Secondary Metabolism and Fungal Development. Ana M. Calvo, et al. Microbiol Mol Biol Rev. 2002 Sep;66(3):447-459. PMC120793, F4
Pathway figure: Polyamine biosynthetic pathway
